Thomas2014 - The effect of aspirin resistance on platelet metabolism (constraint-based modelling) (BioModels MODEL1401290000): Inositol Phosphate Metabolism
Organism: an unnamed organism
5 reactions and 6 genes.

reaction | equation | compartment | EC | gene rule | PMID
MI145PP: inositol-1,4,5-trisphosphate 5-phosphatase | H2O cytosol + 1D-myo-Inositol 1,4,5-trisphosphate cytosol -> Phosphate cytosol + 1D-myo-Inositol 1,4-bisphosphate cytosol | cytosol | - | 3632 or 3633 or 3635 | -
MI14PP: inositol-1,4-bisphosphate 1-phosphatase | H2O cytosol + 1D-myo-Inositol 1,4-bisphosphate cytosol -> 1D-myo-Inositol 4-phosphate cytosol + Phosphate cytosol | cytosol | 3.1.3.57 | 3628 | -
MI4PP: myo-inositol 4-phosphatase | H2O cytosol + 1D-myo-Inositol 4-phosphate cytosol -> Phosphate cytosol + myo-Inositol cytosol | cytosol | 3.1.3.25 | 3612 | -
INOSTO: inositol oxygenase | myo-Inositol cytosol + O2 cytosol -> H2O cytosol + H+ cytosol + D-Glucuronate cytosol | cytosol | 1.13.99.1 | 55586 | -
MI1PP: myo-inositol 1-phosphatase | H2O cytosol + 1D-myo-Inositol 1-phosphate cytosol -> Phosphate cytosol + myo-Inositol cytosol | cytosol | 3.1.3.25 | 3612 | -

Genes: 55586, 3632, 3633, 3635, 3628, 3612